Glycerolipid and Glycerophospholipid Metabolism (Bacteria) in Methanococcus maripaludis
Subsystem of Richards2016 - Genome-scale metabolic reconstruction of Methanococcus maripaludis (iMR539) (BioModels BIOMD0000001099), a genome-scale metabolic model of Methanococcus maripaludis. It holds 30 reactions and 5 genes.

reaction | equation | compartment | EC | gene rule | PMID
isohexadecanoyl-phosphatidate cytidylyltransferase | 1,2-diisohexadecanoyl-sn-glycerol 3-phosphate + CTP <-> CDP-1,2-diisohexadecanoylglycerol + PPi | cytosol | 2.7.7.41 | MMP1698 | -
isohexadecanoyl-CDPdiacylglycerol-serine O-phosphatidyltransferase | L-Serine + CDP-1,2-diisohexadecanoylglycerol -> H+ + CMP + Diisohexadecanoylphosphatidylserine | cytosol | 2.7.8.8 | MMP1171 | -
CDP-diacylglycerol synthetase (n-C18:0) | CTP + 1,2-dioctadecanoyl-sn-glycerol 3-phosphate <-> PPi + CDP-1,2-dioctadecanoylglycerol | cytosol | 2.7.7.41 | MMP1698 | -
Phosphatidylserine syntase (n-C18:0) | L-Serine + CDP-1,2-dioctadecanoylglycerol -> H+ + CMP + phosphatidylserine dioctadecanoyl | cytosol | 2.7.8.8 | MMP1171 | -
anteisoheptadecanoyl-phosphatidate cytidylyltransferase | CTP + 1,2-dianteisoheptadecanoyl-sn-glycerol 3-phosphate <-> PPi + CDP-1,2-dianteisoheptadecanoylglycerol | cytosol | 2.7.7.41 | MMP1698 | -
anteisoheptadecanoyl-CDPdiacylglycerol-serine O-phosphatidyltransferase | L-Serine + CDP-1,2-dianteisoheptadecanoylglycerol -> H+ + CMP + Dianteisoheptadecanoylphosphatidylserine | cytosol | 2.7.8.8 | MMP1171 | -
CDP-diacylglycerol synthetase (n-C14:1) | CTP + 1,2-ditetradec-7-enoyl-sn-glycerol 3-phosphate <-> PPi + CDP-1,2-ditetradec-7-enoylglycerol | cytosol | 2.7.7.41 | MMP1698 | -
Phosphatidylserine syntase (n-C14:1) | L-Serine + CDP-1,2-ditetradec-7-enoylglycerol -> H+ + CMP + phosphatidylserine ditetradec-7-enoyl | cytosol | 2.7.8.8 | MMP1171 | -
CDP-diacylglycerol synthetase (n-C16:0) | CTP + 1,2-dihexadecanoyl-sn-glycerol 3-phosphate <-> PPi + CDP-1,2-dihexadecanoylglycerol | cytosol | 2.7.7.41 | MMP1698 | -
Phosphatidylserine syntase (n-C16:0) | L-Serine + CDP-1,2-dihexadecanoylglycerol -> H+ + CMP + phosphatidylserine dihexadecanoyl | cytosol | 2.7.8.8 | MMP1171 | -
CDP-diacylglycerol synthetase (n-C18:1) | CTP + 1,2-dioctadec-11-enoyl-sn-glycerol 3-phosphate <-> PPi + CDP-1,2-dioctadec-11-enoylglycerol | cytosol | 2.7.7.41 | MMP1698 | -
Phosphatidylserine syntase (n-C18:1) | L-Serine + CDP-1,2-dioctadec-11-enoylglycerol -> H+ + CMP + phosphatidylserine dioctadec-11-enoyl | cytosol | 2.7.8.8 | MMP1171 | -
Glycerol:NAD+ oxidoreductase | NAD + Glycerol <-> H+ + NADH + D-Glyceraldehyde | cytosol | 1.1.1.1, 1.1.1.2, 1.1.1.21, 1.1.1.72 | MMP0802 | -
isotetradecanoyl-phosphatidate cytidylyltransferase | CTP + 1,2-diisotetradecanoyl-sn-glycerol 3-phosphate <-> PPi + CDP-1,2-diisotetradecanoylglycerol | cytosol | 2.7.7.41 | MMP1698 | -
isotetradecanoyl-CDPdiacylglycerol-serine O-phosphatidyltransferase | L-Serine + CDP-1,2-diisotetradecanoylglycerol -> H+ + CMP + Diisotetradecanoylphosphatidylserine | cytosol | 2.7.8.8 | MMP1171 | -
CDP-diacylglycerol synthetase (n-C14:0) | CTP + 1,2-ditetradecanoyl-sn-glycerol 3-phosphate <-> PPi + CDP-1,2-ditetradecanoylglycerol | cytosol | 2.7.7.41 | MMP1698 | -
Phosphatidylserine syntase (n-C14:0) | L-Serine + CDP-1,2-ditetradecanoylglycerol -> H+ + CMP + phosphatidylserine ditetradecanoyl | cytosol | 2.7.8.8 | MMP1171 | -
isopentadecanoyl-phosphatidate cytidylyltransferase | CTP + 1,2-diisopentadecanoyl-sn-glycerol 3-phosphate <-> PPi + CDP-1,2-diisopentadecanoylglycerol | cytosol | 2.7.7.41 | MMP1698 | -
isopentadecanoyl-CDPdiacylglycerol-serine O-phosphatidyltransferase | L-Serine + CDP-1,2-diisopentadecanoylglycerol -> H+ + CMP + Diisopentadecanoylphosphatidylserine | cytosol | 2.7.8.8 | MMP1171 | -
Ethanol:NAD+ oxidoreductase | NAD + Ethanol <-> H+ + NADH + Acetaldehyde | cytosol | 1.1.1.1, 1.1.1.71 | MMP0802 | -
CDP-diacylglycerol synthetase (n-C12:0) | CTP + 1,2-didodecanoyl-sn-glycerol 3-phosphate <-> PPi + CDP-1,2-didodecanoylglycerol | cytosol | 2.7.7.41 | MMP1698 | -
Phosphatidylserine syntase (n-C12:0) | L-Serine + CDP-1,2-didodecanoylglycerol -> H+ + CMP + phosphatidylserine didodecanoyl | cytosol | 2.7.8.8 | MMP1171 | -
anteisopentadecanoyl-phosphatidate cytidylyltransferase | CTP + 1,2-dianteisopentadecanoyl-sn-glycerol 3-phosphate <-> CDP-1,2-dianteisopentadecanoylglycerol + PPi | cytosol | 2.7.7.41 | MMP1698 | -
anteisopentadecanoyl-CDPdiacylglycerol-serine O-phosphatidyltransferase | L-Serine + CDP-1,2-dianteisopentadecanoylglycerol -> H+ + Dianteisopentadecanoylphosphatidylserine + CMP | cytosol | 2.7.8.8 | MMP1171 | -
CDP-diacylglycerol synthetase (n-C16:1) | CTP + 1,2-dihexadec-9-enoyl-sn-glycerol 3-phosphate <-> PPi + CDP-1,2-dihexadec-9-enoylglycerol | cytosol | 2.7.7.41 | MMP1698 | -
Phosphatidylserine syntase (n-C16:1) | L-Serine + CDP-1,2-dihexadec-9-enoylglycerol -> H+ + CMP + phosphatidylserine dihexadec-9-enoyl | cytosol | 2.7.8.8 | MMP1171 | -
D-Glyceraldehyde-3-phosphate ketol-isomerase | Glyceraldehyde3-phosphate <-> Glycerone-phosphate | cytosol | 5.3.1.1 | MMP0687 | -
isoheptadecanoyl-phosphatidate cytidylyltransferase | CTP + 1,2-diisoheptadecanoyl-sn-glycerol 3-phosphate <-> PPi + CDP-1,2-diisoheptadecanoylglycerol | cytosol | 2.7.7.41 | MMP1698 | -
isoheptadecanoyl-CDPdiacylglycerol-serine O-phosphatidyltransferase | L-Serine + CDP-1,2-diisoheptadecanoylglycerol -> H+ + CMP + Diisoheptadecanoylphosphatidylserine | cytosol | 2.7.8.8 | MMP1171 | -
aldehyde dehydrogenase (aminoacetaldehyde, NAD) | H2O + NAD + Aminoacetaldehyde -> 2 H+ + NADH + Glycine | cytosol | - | MMP1487 | -